SBML model, repository sybila/biodivine-boolean-models: Regan2022 - Mechanosensitive EMT model with autocrine TGFbeta signaling (part 3 of 3)

Publication: PMID 36968076

This model is an expansion of the Regan2022 - Mechanosensitive EMT model (MODEL2208050001); it includes a TGFβ signaling module and autocrine signaling in mesenchymal cells. The expanded 150-node (630 link) modular model undergoes EMT triggered by biomechanical and growth signaling crosstalk, or by TGFβ. As its predecessor, this model also reproduces the ability of the core EMT transcriptional network to maintain distinct epithelial, hybrid E/M and mesenchymal states, as well as EMT driven by mitogens such as EGF on stiff ECM. We also reproduce the observed lack of stepwise MET, in that our model's dynamics does not pass through the hybrid E/M state during MET. We show that in the absence of strong autocrine signals such as TGFβ (not included in this version), cells cannot maintain their mesenchymal state in the absence of mitogens, on softer matrices, or at high cell density. In contrast, potent autocrine signaling can stabilize the mesenchymal state in all but very dense monolayers on soft ECM. This expanded model also reproduces the inhibitory effects of TGFβ on proliferation and anoikis resistance in mesenchymal cells, as well as its ability to trigger apoptosis on soft ECM vs. EMT on stiff matrices. The model offers several experimentally testable predictions related to the effect of neighbors on partial vs. full EMT, the tug of war between mitosis and the maintenance of migratory hybrid E/M states, as well as cell cycle defects in dynamic, heterogeneous populations of epithelial, hybrid E/M and mesenchymal cells.

- Wee1: level 1 if Plk1 = 0 and CyclinB = 0 and Replication = 0 and CHK1 = 1 and Casp3 = 0 or Plk1 = 0 and CyclinB = 0 and Replication = 1 and Casp3 = 0 or Plk1 = 0 and CyclinB = 1 and Cdk1 = 0 and Replication = 0 and CHK1 = 1 and Casp3 = 0 or Plk1 = 0 and CyclinB = 1 and Cdk1 = 0 and Replication = 1 and Casp3 = 0 or Plk1 = 1 and CyclinA = 0 and CyclinB = 0 and Replication = 0 and CHK1 = 1 and Casp3 = 0 or Plk1 = 1 and CyclinA = 0 and CyclinB = 0 and Replication = 1 and Casp3 = 0 or Plk1 = 1 and CyclinA = 0 and CyclinB = 1 and Cdk1 = 0 and Replication = 0 and CHK1 = 1 and Casp3 = 0 or Plk1 = 1 and CyclinA = 0 and CyclinB = 1 and Cdk1 = 0 and Replication = 1 and Casp3 = 0 or Plk1 = 1 and CyclinA = 1 and CyclinB = 0 and Cdk1 = 0 and Replication = 0 and CHK1 = 1 and Casp3 = 0 or Plk1 = 1 and CyclinA = 1 and CyclinB = 0 and Cdk1 = 0 and Replication = 1 and Casp3 = 0 or Plk1 = 1 and CyclinA = 1 and CyclinB = 0 and Cdk1 = 1 and CHK1 = 1 and Casp3 = 0 or Plk1 = 1 and CyclinA = 1 and CyclinB = 1 and Cdk1 = 0 and Replication = 0 and CHK1 = 1 and Casp3 = 0 or Plk1 = 1 and CyclinA = 1 and CyclinB = 1 and Cdk1 = 0 and Replication = 1 and Casp3 = 0; otherwise 0
   inputs: Plk1 (inhibits), CyclinA (inhibits), CyclinB (inhibits), Cdk1 (inhibits), Replication (activates), CHK1 (activates), Casp3 (inhibits)
- Cdc25B: level 1 if FoxM1 = 1 and f4N_DNA = 1; otherwise 0
   inputs: FoxM1 (activates), f4N_DNA (activates)
- Plk1: level 1 if FoxM1 = 0 and Cdc25A = 0 and CyclinB = 1 and Cdk1 = 1 and Cdh1 = 0 and Plk1_H = 1 or FoxM1 = 0 and Cdc25A = 1 and Wee1 = 0 and CyclinA = 0 and CyclinB = 1 and Cdk1 = 1 and Cdh1 = 0 and Plk1_H = 1 or FoxM1 = 0 and Cdc25A = 1 and Wee1 = 0 and CyclinA = 1 and Cdh1 = 0 and Plk1_H = 1 or FoxM1 = 0 and Cdc25A = 1 and Wee1 = 1 and CyclinB = 1 and Cdk1 = 1 and Cdh1 = 0 and Plk1_H = 1 or FoxM1 = 1 and Cdc25A = 0 and CyclinB = 1 and Cdk1 = 1 and Cdh1 = 0 or FoxM1 = 1 and Cdc25A = 1 and Wee1 = 0 and CyclinA = 0 and CyclinB = 1 and Cdk1 = 1 and Cdh1 = 0 or FoxM1 = 1 and Cdc25A = 1 and Wee1 = 0 and CyclinA = 1 and Cdh1 = 0 or FoxM1 = 1 and Cdc25A = 1 and Wee1 = 1 and CyclinB = 1 and Cdk1 = 1 and Cdh1 = 0; otherwise 0
   inputs: FoxM1 (activates), Cdc25A (activates), Wee1 (inhibits), CyclinA (activates), CyclinB (activates), Cdk1 (activates), Cdh1 (inhibits), Plk1_H (activates)
- CyclinA: level 1 if CyclinA_mRNA = 1 and Emi1 = 0 and Cdc25A = 0 and CyclinA = 1 and UbcH10 = 0 and pAPC = 0 and Cdh1 = 0 or CyclinA_mRNA = 1 and Emi1 = 0 and Cdc25A = 1 and pAPC = 0 and Cdh1 = 0 or CyclinA_mRNA = 1 and Emi1 = 1 and Cdc25A = 0 and CyclinA = 1 and UbcH10 = 0 and pAPC = 0 or CyclinA_mRNA = 1 and Emi1 = 1 and Cdc25A = 0 and CyclinA = 1 and UbcH10 = 1 and pAPC = 0 and Cdh1 = 0 or CyclinA_mRNA = 1 and Emi1 = 1 and Cdc25A = 1 and pAPC = 0; otherwise 0
   inputs: CyclinA_mRNA (activates), Emi1 (activates), Cdc25A (activates), CyclinA (activates), UbcH10 (inhibits), pAPC (inhibits), Cdh1 (inhibits)
- Cdc25C: level 1 if Cdc25B = 0 and Plk1 = 1 and CyclinB = 1 and Cdk1 = 1 and f4N_DNA = 1 or Cdc25B = 1 and Plk1 = 1 and CyclinB = 0 and CHK1 = 0 and f4N_DNA = 1 or Cdc25B = 1 and Plk1 = 1 and CyclinB = 1 and Cdk1 = 0 and CHK1 = 0 and f4N_DNA = 1 or Cdc25B = 1 and Plk1 = 1 and CyclinB = 1 and Cdk1 = 1 and f4N_DNA = 1; otherwise 0
   inputs: Cdc25B (activates), Plk1 (activates), CyclinB (activates), Cdk1 (activates), CHK1 (inhibits), f4N_DNA (activates)
- CyclinB: level 1 if FoxO3 = 0 and FoxM1 = 1 and pAPC = 0 and Cdh1 = 0 or FoxO3 = 0 and FoxM1 = 1 and pAPC = 1 and Cdc20 = 0 and Cdh1 = 0 or FoxO3 = 1 and FoxM1 = 0 and CyclinB = 1 and pAPC = 0 and Cdh1 = 0 or FoxO3 = 1 and FoxM1 = 0 and CyclinB = 1 and pAPC = 1 and Cdc20 = 0 and Cdh1 = 0 or FoxO3 = 1 and FoxM1 = 1 and pAPC = 0 and Cdh1 = 0 or FoxO3 = 1 and FoxM1 = 1 and pAPC = 1 and Cdc20 = 0 and Cdh1 = 0; otherwise 0
   inputs: FoxO3 (activates), FoxM1 (activates), CyclinB (activates), pAPC (inhibits), Cdc20 (inhibits), Cdh1 (inhibits)
- UbcH10: level 1 if CyclinA = 0 and CyclinB = 0 and UbcH10 = 0 and Cdh1 = 0 or CyclinA = 0 and CyclinB = 0 and UbcH10 = 1 and Cdc20 = 0 and Cdh1 = 0 or CyclinA = 0 and CyclinB = 0 and UbcH10 = 1 and Cdc20 = 1 or CyclinA = 0 and CyclinB = 1 and UbcH10 = 0 and Cdh1 = 0 or CyclinA = 0 and CyclinB = 1 and UbcH10 = 1 or CyclinA = 1 and UbcH10 = 0 and Cdh1 = 0 or CyclinA = 1 and UbcH10 = 1; otherwise 0
   inputs: CyclinA (activates), CyclinB (activates), UbcH10 (activates), Cdc20 (activates), Cdh1 (inhibits)
- Cdk1: level 1 if Wee1 = 0 and Cdc25C = 1 and CyclinB = 1 and Cdk1 = 0 and CHK1 = 0 or Wee1 = 0 and Cdc25C = 1 and CyclinB = 1 and Cdk1 = 1 or Wee1 = 1 and Cdc25C = 1 and CyclinB = 1 and CHK1 = 0; otherwise 0
   inputs: Wee1 (inhibits), Cdc25C (activates), CyclinB (activates), Cdk1 (activates), CHK1 (inhibits)
- pAPC: level 1 if Plk1 = 0 and CyclinB = 0 and pAPC = 1 and Cdc20 = 1 or Plk1 = 0 and CyclinB = 1 and Cdk1 = 0 and pAPC = 1 and Cdc20 = 1 or Plk1 = 0 and CyclinB = 1 and Cdk1 = 1 and pAPC = 1 or Plk1 = 1 and CyclinB = 0 and pAPC = 1 and Cdc20 = 1 or Plk1 = 1 and CyclinB = 1 and Cdk1 = 0 and pAPC = 1 and Cdc20 = 1 or Plk1 = 1 and CyclinB = 1 and Cdk1 = 1; otherwise 0
   inputs: Plk1 (activates), CyclinB (activates), Cdk1 (activates), pAPC (activates), Cdc20 (activates)
- Cdc20: level 1 if Emi1 = 0 and CyclinA = 0 and CyclinB = 0 and pAPC = 1 and Cdh1 = 0 or Emi1 = 0 and CyclinA = 0 and CyclinB = 1 and Cdk1 = 0 and pAPC = 1 and Cdh1 = 0 or Emi1 = 0 and CyclinA = 0 and CyclinB = 1 and Cdk1 = 1 and pAPC = 1 and Cdh1 = 0 and Mad2 = 0 or Emi1 = 0 and CyclinA = 1 and pAPC = 1 and Cdh1 = 0 and Mad2 = 0; otherwise 0
   inputs: Emi1 (inhibits), CyclinA (inhibits), CyclinB (inhibits), Cdk1 (inhibits), pAPC (activates), Cdh1 (inhibits), Mad2 (inhibits)
- Cdh1: level 1 if Emi1 = 0 and Cdc25A = 0 and CyclinB = 0 or Emi1 = 0 and Cdc25A = 0 and CyclinB = 1 and Cdk1 = 0 or Emi1 = 0 and Cdc25A = 1 and CyclinA = 0 and CyclinB = 0 or Emi1 = 0 and Cdc25A = 1 and CyclinA = 0 and CyclinB = 1 and Cdk1 = 0 or Emi1 = 1 and CyclinA = 0 and CyclinB = 0 or Emi1 = 1 and CyclinA = 0 and CyclinB = 1 and Cdk1 = 0; otherwise 0
   inputs: Emi1 (inhibits), Cdc25A (inhibits), CyclinA (inhibits), CyclinB (inhibits), Cdk1 (inhibits)
- Replication: level 1 if E2F1 = 0 and Pre_RC = 1 and Cdc25A = 1 and CyclinA = 1 and Replication = 1 and f4N_DNA = 0 and CAD = 0 or E2F1 = 1 and CyclinE = 0 and Pre_RC = 1 and Cdc25A = 1 and CyclinA = 1 and Replication = 1 and CAD = 0 or E2F1 = 1 and CyclinE = 1 and Pre_RC = 1 and Cdc25A = 1 and CAD = 0; otherwise 0
   inputs: E2F1 (activates), CyclinE (activates), Pre_RC (activates), Cdc25A (activates), CyclinA (activates), Replication (activates), f4N_DNA (inhibits), CAD (inhibits)
- ATR: level 1 if Replication = 1; otherwise 0
   inputs: Replication (activates)
- CHK1: level 1 if ATR = 1; otherwise 0
   inputs: ATR (activates)
- f4N_DNA: level 1 if Pre_RC = 0 and Replication = 0 and f4N_DNA = 1 and Cytokinesis = 0 and CAD = 0 or Pre_RC = 0 and Replication = 1 and f4N_DNA = 1 and CAD = 0 or Pre_RC = 1 and CyclinA = 0 and Replication = 0 and f4N_DNA = 1 and Cytokinesis = 0 and CAD = 0 or Pre_RC = 1 and CyclinA = 0 and Replication = 1 and f4N_DNA = 1 and CAD = 0 or Pre_RC = 1 and CyclinA = 1 and Replication = 0 and f4N_DNA = 1 and Cytokinesis = 0 and CAD = 0 or Pre_RC = 1 and CyclinA = 1 and Replication = 1 and CAD = 0; otherwise 0
   inputs: Pre_RC (activates), CyclinA (activates), Replication (activates), f4N_DNA (activates), Cytokinesis (inhibits), CAD (inhibits)
- Mad2: level 1 if U_Kinetochores = 1 and A_Kinetochores = 0; otherwise 0
   inputs: U_Kinetochores (activates), A_Kinetochores (inhibits)
- U_Kinetochores: level 1 if CyclinB = 0 and Cdh1 = 0 and f4N_DNA = 1 and U_Kinetochores = 1 and A_Kinetochores = 0 or CyclinB = 1 and Cdk1 = 0 and Cdh1 = 0 and f4N_DNA = 1 and U_Kinetochores = 1 and A_Kinetochores = 0 or CyclinB = 1 and Cdk1 = 1 and Cdh1 = 0 and f4N_DNA = 1 and A_Kinetochores = 0; otherwise 0
   inputs: CyclinB (activates), Cdk1 (activates), Cdh1 (inhibits), f4N_DNA (activates), U_Kinetochores (activates), A_Kinetochores (inhibits)
- A_Kinetochores: level 1 if Src = 0 and pAPC = 0 and Cdh1 = 0 and f4N_DNA = 1 and A_Kinetochores = 1 or Src = 0 and pAPC = 1 and Cdc20 = 0 and Cdh1 = 0 and f4N_DNA = 1 and A_Kinetochores = 1 or Src = 1 and Plk1 = 0 and pAPC = 0 and Cdh1 = 0 and f4N_DNA = 1 and A_Kinetochores = 1 or Src = 1 and Plk1 = 0 and pAPC = 1 and Cdc20 = 0 and Cdh1 = 0 and f4N_DNA = 1 and A_Kinetochores = 1 or Src = 1 and Plk1 = 1 and CyclinB = 0 and pAPC = 0 and Cdh1 = 0 and f4N_DNA = 1 and A_Kinetochores = 1 or Src = 1 and Plk1 = 1 and CyclinB = 0 and pAPC = 1 and Cdc20 = 0 and Cdh1 = 0 and f4N_DNA = 1 and A_Kinetochores = 1 or Src = 1 and Plk1 = 1 and CyclinB = 1 and Cdk1 = 0 and pAPC = 0 and Cdh1 = 0 and f4N_DNA = 1 and A_Kinetochores = 1 or Src = 1 and Plk1 = 1 and CyclinB = 1 and Cdk1 = 0 and pAPC = 1 and Cdc20 = 0 and Cdh1 = 0 and f4N_DNA = 1 and A_Kinetochores = 1 or Src = 1 and Plk1 = 1 and CyclinB = 1 and Cdk1 = 1 and pAPC = 0 and Cdh1 = 0 and f4N_DNA = 1 and U_Kinetochores = 0 and A_Kinetochores = 1 or Src = 1 and Plk1 = 1 and CyclinB = 1 and Cdk1 = 1 and pAPC = 0 and Cdh1 = 0 and f4N_DNA = 1 and U_Kinetochores = 1 or Src = 1 and Plk1 = 1 and CyclinB = 1 and Cdk1 = 1 and pAPC = 1 and Cdc20 = 0 and Cdh1 = 0 and f4N_DNA = 1 and U_Kinetochores = 0 and A_Kinetochores = 1 or Src = 1 and Plk1 = 1 and CyclinB = 1 and Cdk1 = 1 and pAPC = 1 and Cdc20 = 0 and Cdh1 = 0 and f4N_DNA = 1 and U_Kinetochores = 1; otherwise 0
   inputs: Src (activates), Plk1 (activates), CyclinB (activates), Cdk1 (activates), pAPC (inhibits), Cdc20 (inhibits), Cdh1 (inhibits), f4N_DNA (activates), U_Kinetochores (activates), A_Kinetochores (activates)
- Plk1_H: level 1 if FoxO3 = 0 and FoxO1 = 0 and FoxM1 = 1 and Plk1 = 1 and Plk1_H = 1 or FoxO3 = 0 and FoxO1 = 1 and FoxM1 = 1 and Plk1 = 1 or FoxO3 = 1 and FoxM1 = 1 and Plk1 = 1; otherwise 0
   inputs: FoxO3 (activates), FoxO1 (activates), FoxM1 (activates), Plk1 (activates), Plk1_H (activates)
- Ect2: level 1 if Cdh1 = 1 and f4N_DNA = 1 and U_Kinetochores = 0 and A_Kinetochores = 0 and Plk1_H = 1; otherwise 0
   inputs: Cdh1 (activates), f4N_DNA (activates), U_Kinetochores (inhibits), A_Kinetochores (inhibits), Plk1_H (activates)
- Cytokinesis: level 1 if FAK = 1 and Src = 1 and Ect2 = 1; otherwise 0
   inputs: FAK (activates), Src (activates), Ect2 (activates)
- DR4_5: level 1 if Trail = 1; otherwise 0
   inputs: Trail (activates)
- Casp8: level 1 if DR4_5 = 0 and Casp3 = 1 or DR4_5 = 1; otherwise 0
   inputs: DR4_5 (activates), Casp3 (activates)
- Casp2: level 1 if CyclinB = 0 and Mad2 = 0 and Casp3 = 1 or CyclinB = 0 and Mad2 = 1 and U_Kinetochores = 0 and Casp3 = 1 or CyclinB = 0 and Mad2 = 1 and U_Kinetochores = 1 or CyclinB = 1 and Cdk1 = 0 and Mad2 = 0 and Casp3 = 1 or CyclinB = 1 and Cdk1 = 0 and Mad2 = 1 and U_Kinetochores = 0 and Casp3 = 1 or CyclinB = 1 and Cdk1 = 0 and Mad2 = 1 and U_Kinetochores = 1 or CyclinB = 1 and Cdk1 = 1 and Casp3 = 1; otherwise 0
   inputs: CyclinB (inhibits), Cdk1 (inhibits), Mad2 (activates), U_Kinetochores (activates), Casp3 (activates)
- MCL_1: level 1 if ERK = 0 and AKT_B = 0 and GSK3 = 0 and CyclinB = 0 and Casp2 = 0 and Casp3 = 0 or ERK = 0 and AKT_B = 0 and GSK3 = 0 and CyclinB = 1 and Cdk1 = 0 and Casp2 = 0 and Casp3 = 0 or ERK = 0 and AKT_B = 0 and GSK3 = 0 and CyclinB = 1 and Cdk1 = 1 and U_Kinetochores = 0 and Casp2 = 0 and Casp3 = 0 or ERK = 0 and AKT_B = 1 and GSK3 = 0 and CyclinB = 0 and Casp2 = 0 and Casp3 = 0 or ERK = 0 and AKT_B = 1 and GSK3 = 0 and CyclinB = 1 and Cdk1 = 0 and Casp2 = 0 and Casp3 = 0 or ERK = 0 and AKT_B = 1 and GSK3 = 0 and CyclinB = 1 and Cdk1 = 1 and U_Kinetochores = 0 and Casp2 = 0 and Casp3 = 0 or ERK = 0 and AKT_B = 1 and GSK3 = 1 and E2F1 = 0 and CyclinB = 0 and Casp2 = 0 and Casp3 = 0 or ERK = 0 and AKT_B = 1 and GSK3 = 1 and E2F1 = 0 and CyclinB = 1 and Cdk1 = 0 and Casp2 = 0 and Casp3 = 0 or ERK = 0 and AKT_B = 1 and GSK3 = 1 and E2F1 = 0 and CyclinB = 1 and Cdk1 = 1 and U_Kinetochores = 0 and Casp2 = 0 and Casp3 = 0 or ERK = 1 and AKT_B = 0 and GSK3 = 0 and CyclinB = 0 and Casp2 = 0 and Casp3 = 0 or ERK = 1 and AKT_B = 0 and GSK3 = 0 and CyclinB = 1 and Cdk1 = 0 and Casp2 = 0 and Casp3 = 0 or ERK = 1 and AKT_B = 0 and GSK3 = 0 and CyclinB = 1 and Cdk1 = 1 and U_Kinetochores = 0 and Casp2 = 0 and Casp3 = 0 or ERK = 1 and AKT_B = 1 and CyclinB = 0 and Casp2 = 0 and Casp3 = 0 or ERK = 1 and AKT_B = 1 and CyclinB = 1 and Cdk1 = 0 and Casp2 = 0 and Casp3 = 0 or ERK = 1 and AKT_B = 1 and CyclinB = 1 and Cdk1 = 1 and U_Kinetochores = 0 and Casp2 = 0 and Casp3 = 0; otherwise 0
   inputs: ERK (activates), AKT_B (activates), GSK3 (inhibits), E2F1 (inhibits), CyclinB (inhibits), Cdk1 (inhibits), U_Kinetochores (inhibits), Casp2 (inhibits), Casp3 (inhibits)
- BCLXL: level 1 if SMAD2_3_4 = 0 and Plk1 = 0 and CyclinB = 0 and U_Kinetochores = 0 and BCL2 = 1 and BAD = 0 and Casp3 = 0 or SMAD2_3_4 = 0 and Plk1 = 0 and CyclinB = 0 and U_Kinetochores = 1 and MCL_1 = 1 and BCL2 = 1 and BAD = 0 and Casp3 = 0 or SMAD2_3_4 = 0 and Plk1 = 0 and CyclinB = 1 and Cdk1 = 0 and U_Kinetochores = 0 and BCL2 = 1 and BAD = 0 and Casp3 = 0 or SMAD2_3_4 = 0 and Plk1 = 0 and CyclinB = 1 and Cdk1 = 0 and U_Kinetochores = 1 and MCL_1 = 1 and BCL2 = 1 and BAD = 0 and Casp3 = 0 or SMAD2_3_4 = 0 and Plk1 = 0 and CyclinB = 1 and Cdk1 = 1 and U_Kinetochores = 0 and BCL2 = 1 and BAD = 0 and Casp3 = 0 or SMAD2_3_4 = 0 and Plk1 = 1 and CyclinB = 0 and BCL2 = 1 and BAD = 0 and Casp3 = 0 or SMAD2_3_4 = 0 and Plk1 = 1 and CyclinB = 1 and Cdk1 = 0 and BCL2 = 1 and BAD = 0 and Casp3 = 0 or SMAD2_3_4 = 0 and Plk1 = 1 and CyclinB = 1 and Cdk1 = 1 and U_Kinetochores = 0 and BCL2 = 1 and BAD = 0 and Casp3 = 0 or SMAD2_3_4 = 0 and Plk1 = 1 and CyclinB = 1 and Cdk1 = 1 and U_Kinetochores = 1 and MCL_1 = 1 and BCL2 = 1 and BAD = 0 and Casp3 = 0; otherwise 0
   inputs: SMAD2_3_4 (inhibits), Plk1 (activates), CyclinB (inhibits), Cdk1 (inhibits), U_Kinetochores (inhibits), MCL_1 (activates), BCL2 (activates), BAD (inhibits), Casp3 (inhibits)
- BCL2: level 1 if Plk1 = 0 and U_Kinetochores = 0 and BAD = 0 and BIK = 0 and BIM = 0 and Casp3 = 0 or Plk1 = 0 and U_Kinetochores = 1 and MCL_1 = 1 and BCLXL = 1 and BAD = 0 and BIK = 0 and BIM = 0 and Casp3 = 0 or Plk1 = 1 and CyclinB = 0 and BAD = 0 and BIK = 0 and BIM = 0 and Casp3 = 0 or Plk1 = 1 and CyclinB = 1 and Cdk1 = 0 and BAD = 0 and BIK = 0 and BIM = 0 and Casp3 = 0 or Plk1 = 1 and CyclinB = 1 and Cdk1 = 1 and U_Kinetochores = 0 and BAD = 0 and BIK = 0 and BIM = 0 and Casp3 = 0 or Plk1 = 1 and CyclinB = 1 and Cdk1 = 1 and U_Kinetochores = 1 and MCL_1 = 0 and BCLXL = 1 and BAD = 0 and BIK = 0 and BIM = 0 and Casp3 = 0 or Plk1 = 1 and CyclinB = 1 and Cdk1 = 1 and U_Kinetochores = 1 and MCL_1 = 1 and BAD = 0 and BIK = 0 and BIM = 0 and Casp3 = 0; otherwise 0
   inputs: Plk1 (activates), CyclinB (inhibits), Cdk1 (inhibits), U_Kinetochores (inhibits), MCL_1 (activates), BCLXL (activates), BAD (inhibits), BIK (inhibits), BIM (inhibits), Casp3 (inhibits)
- BAD: level 1 if ERK = 0 and AKT_B = 0 and AKT_H = 0 and S6K = 0 or ERK = 0 and AKT_B = 0 and AKT_H = 0 and S6K = 1 and Casp8 = 0 and Casp3 = 1 or ERK = 0 and AKT_B = 0 and AKT_H = 0 and S6K = 1 and Casp8 = 1 or ERK = 0 and AKT_B = 0 and AKT_H = 1 and Casp8 = 0 and Casp3 = 1 or ERK = 0 and AKT_B = 0 and AKT_H = 1 and Casp8 = 1 or ERK = 0 and AKT_B = 1 and AKT_H = 0 and Casp8 = 0 and Casp3 = 1 or ERK = 0 and AKT_B = 1 and AKT_H = 0 and Casp8 = 1 or ERK = 0 and AKT_B = 1 and AKT_H = 1 and Casp3 = 1 or ERK = 1 and AKT_B = 0 and AKT_H = 0 and Casp8 = 0 and Casp3 = 1 or ERK = 1 and AKT_B = 0 and AKT_H = 0 and Casp8 = 1 or ERK = 1 and AKT_B = 0 and AKT_H = 1 and Casp3 = 1 or ERK = 1 and AKT_B = 1 and AKT_H = 0 and S6K = 0 and Casp8 = 0 and Casp3 = 1 or ERK = 1 and AKT_B = 1 and AKT_H = 0 and S6K = 0 and Casp8 = 1 or ERK = 1 and AKT_B = 1 and AKT_H = 0 and S6K = 1 and Casp3 = 1 or ERK = 1 and AKT_B = 1 and AKT_H = 1 and Casp3 = 1; otherwise 0
   inputs: ERK (inhibits), AKT_B (inhibits), AKT_H (inhibits), S6K (inhibits), Casp8 (activates), Casp3 (activates)
- BIK: level 1 if AKT_H = 0 and MCL_1 = 0 and BCLXL = 0 and BCL2 = 0 or AKT_H = 1 and SMAD2_3_4 = 1 and MCL_1 = 0 and BCLXL = 0 and BCL2 = 0; otherwise 0
   inputs: AKT_H (inhibits), SMAD2_3_4 (activates), MCL_1 (inhibits), BCLXL (inhibits), BCL2 (inhibits)
- BIM: level 1 if ERK = 0 and FoxO3 = 1 and GSK3 = 0 and NfkB = 0 and Runx1 = 1 and MCL_1 = 0 or ERK = 0 and FoxO3 = 1 and GSK3 = 0 and NfkB = 0 and Runx1 = 1 and MCL_1 = 1 and BCLXL = 0 or ERK = 0 and FoxO3 = 1 and GSK3 = 0 and NfkB = 0 and Runx1 = 1 and MCL_1 = 1 and BCLXL = 1 and BCL2 = 0 or ERK = 0 and FoxO3 = 1 and GSK3 = 1 and NfkB = 0 and Runx1 = 0 and MCL_1 = 0 and BCLXL = 0 and BCL2 = 0 or ERK = 0 and FoxO3 = 1 and GSK3 = 1 and NfkB = 0 and Runx1 = 1 and MCL_1 = 0 or ERK = 0 and FoxO3 = 1 and GSK3 = 1 and NfkB = 0 and Runx1 = 1 and MCL_1 = 1 and BCLXL = 0 or ERK = 0 and FoxO3 = 1 and GSK3 = 1 and NfkB = 0 and Runx1 = 1 and MCL_1 = 1 and BCLXL = 1 and BCL2 = 0 or ERK = 0 and FoxO3 = 1 and GSK3 = 1 and NfkB = 1 and MCL_1 = 0 and BCLXL = 0 and BCL2 = 0; otherwise 0
   inputs: ERK (inhibits), FoxO3 (activates), GSK3 (activates), NfkB (inhibits), Runx1 (activates), MCL_1 (inhibits), BCLXL (inhibits), BCL2 (inhibits)
- BID: level 1 if Casp8 = 0 and Casp2 = 1 and MCL_1 = 0 and BCLXL = 0 and BCL2 = 0 or Casp8 = 1; otherwise 0
   inputs: Casp8 (activates), Casp2 (activates), MCL_1 (inhibits), BCLXL (inhibits), BCL2 (inhibits)
- BAK: level 1 if MCL_1 = 0 and BCLXL = 0 and BIK = 0 and BIM = 0 and BID = 1 or MCL_1 = 0 and BCLXL = 0 and BIK = 0 and BIM = 1 or MCL_1 = 0 and BCLXL = 0 and BIK = 1 or MCL_1 = 0 and BCLXL = 1 and BID = 1 or MCL_1 = 1 and BCLXL = 0 and BID = 1 or MCL_1 = 1 and BCLXL = 1 and BCL2 = 0 and BID = 1 or MCL_1 = 1 and BCLXL = 1 and BCL2 = 1 and BIK = 0 and BIM = 1 and BID = 1 or MCL_1 = 1 and BCLXL = 1 and BCL2 = 1 and BIK = 1 and BID = 1; otherwise 0
   inputs: MCL_1 (inhibits), BCLXL (inhibits), BCL2 (inhibits), BIK (activates), BIM (activates), BID (activates)
- BAX: level 1 if MCL_1 = 0 and BCLXL = 0 and BCL2 = 0 and BIK = 0 and BIM = 0 and BID = 1 or MCL_1 = 0 and BCLXL = 0 and BCL2 = 0 and BIK = 0 and BIM = 1 or MCL_1 = 0 and BCLXL = 0 and BCL2 = 0 and BIK = 1 or MCL_1 = 0 and BCLXL = 0 and BCL2 = 1 and BIM = 1 or MCL_1 = 0 and BCLXL = 1 and BIM = 1 or MCL_1 = 1 and BCLXL = 0 and BCL2 = 0 and BIK = 0 and BIM = 0 and BID = 1 or MCL_1 = 1 and BCLXL = 0 and BCL2 = 0 and BIK = 0 and BIM = 1 or MCL_1 = 1 and BCLXL = 0 and BCL2 = 0 and BIK = 1 or MCL_1 = 1 and BCLXL = 0 and BCL2 = 1 and BIM = 1 or MCL_1 = 1 and BCLXL = 1 and BCL2 = 0 and BIM = 1 or MCL_1 = 1 and BCLXL = 1 and BCL2 = 1 and BIK = 0 and BIM = 1 and BID = 1 or MCL_1 = 1 and BCLXL = 1 and BCL2 = 1 and BIK = 1 and BIM = 1; otherwise 0
   inputs: MCL_1 (inhibits), BCLXL (inhibits), BCL2 (inhibits), BIK (activates), BIM (activates), BID (activates)
- Cyto_C: level 1 if BAK = 0 and BAX = 1 or BAK = 1; otherwise 0
   inputs: BAK (activates), BAX (activates)
- SMAC: level 1 if BAK = 0 and BAX = 1 or BAK = 1; otherwise 0
   inputs: BAK (activates), BAX (activates)
- IAPs: level 1 if AKT_H = 0 and SMAC = 0 or AKT_H = 1; otherwise 0
   inputs: AKT_H (activates), SMAC (inhibits)
- Casp9: level 1 if Cyto_C = 0 and Casp3 = 1 or Cyto_C = 1 and IAPs = 0 or Cyto_C = 1 and IAPs = 1 and Casp3 = 1; otherwise 0
   inputs: Cyto_C (activates), IAPs (inhibits), Casp3 (activates)
- Casp3: level 1 if Casp8 = 0 and IAPs = 0 and Casp9 = 0 and Casp3 = 1 or Casp8 = 0 and IAPs = 0 and Casp9 = 1 or Casp8 = 0 and IAPs = 1 and Casp9 = 1 and Casp3 = 1 or Casp8 = 1 and IAPs = 0 or Casp8 = 1 and IAPs = 1 and Casp9 = 0 and Casp3 = 1 or Casp8 = 1 and IAPs = 1 and Casp9 = 1; otherwise 0
   inputs: Casp8 (activates), IAPs (inhibits), Casp9 (activates), Casp3 (activates)
- CAD: level 1 if Casp9 = 1 and Casp3 = 1; otherwise 0
   inputs: Casp9 (activates), Casp3 (activates)